ModelSEED biochemistry: compounds

m7G(5')pppm6Am (cpd25367): formula C23H31N10O17P3, charge -2, mass 814.0; SMILES CNc1ncnc2c1ncn2C1OC(COP(=O)([O-])OP(=O)([O-])OP(=O)([O-])OC[C@H]2O[C@@H](n3c[n+](C)c4c(=O)[nH]c(N)nc43)C(O)C2O)[C@@H](O)[C@H]1OC; InChIKey JKXBDMASZFWFPA-ATLXHDSDSA-L; synonyms mRNA containing an N6,2'-O-dimethyladenosine cap; MetaCyc CPD-8629; reaction: S-Adenosyl-L-methionine + m7G(5')pppAm <=> S-Adenosyl-homocysteine + H+ + m7G(5')pppm6Am (rxn17425)
CPD-8631 (cpd25369): formula C25H34N5O29P5R3, charge -5; SMILES *[C@@H]1O[C@H](COP(=O)([O-])O[C@H]2[C@@H](O)[C@H](*)O[C@@H]2COP(=O)([O-])O[C@H]2[C@@H](O)[C@H](*)O[C@@H]2COP(=O)([O-])OP(=O)([O-])OP(=O)([O-])OC[C@H]2O[C@@H](n3cnc4c(=O)[nH]c(N)nc43)[C@H](O)[C@@H]2O)[C@@H](O)[C@H]1O; MetaCyc CPD-8631; reaction: GTP + CPD-8630 <=> PPi + H+ + CPD-8631 (rxn20213)
10-oxo-9-hydroxy-12Z-octadecenoic acid (cpd25377): formula C18H31O4, charge -1, mass 312.0; SMILES CCCCC/C=C\CC(=O)C(O)CCCCCCCC(=O)[O-]; InChIKey KUSHOISAFGTTRU-YFHOEESVSA-M; synonyms (12Z)-9-hydroxy-10-oxo-octadec-12-enoate; (12Z)-9-hydroxy-10-oxo-octadec-12-enoic acid; 9-alpha-ketol (linoleic acid); 9-hydroxy-10-oxo-12-octadecenoate; 9-hydroxy-10-oxo-12-octadecenoic acid; alpha-ketol; MetaCyc CPD-8683; reaction: 10-oxo-9-hydroxy-12Z-octadecenoic acid => H2O + 9,10-EOD (rxn24962)
crocetin di-beta-D-neapolitanose ester (cpd25379): formula C56H84O34, charge 0, mass 1300.0; SMILES CC(/C=C/C=C(\C)C(=O)O[C@@H]1O[C@H](CO[C@@H]2O[C@H](CO)[C@@H](O)[C@H](O)[C@H]2O)[C@@H](O)[C@H](O)[C@H]1O[C@@H]1O[C@H](CO)[C@@H](O)[C@H](O)[C@H]1O)=C\C=C\C=C(C)\C=C\C=C(/C)C(=O)O[C@@H]1O[C@H](CO[C@@H]2O[C@H](CO)[C@@H](O)[C@H](O)[C@H]2O)[C@@H](O)[C@H](O)[C@H]1O[C@@H]1O[C@H](CO)[C@@H](O)[C@H](O)[C@H]1O; InChIKey DVFYCWHFXBGIOE-DXQMVXQGSA-N; synonyms crocetin dineapolitanose ester; MetaCyc CPD-8687
crocetin (beta-D-neapolitanose)-(beta-D-gentiobiosyl) ester (cpd25380): formula C50H74O29, charge 0, mass 1138.0; SMILES CC(/C=C/C=C(\C)C(=O)O[C@@H]1O[C@H](CO[C@@H]2O[C@H](CO)[C@@H](O)[C@H](O)[C@H]2O)[C@@H](O)[C@H](O)[C@H]1O)=C\C=C\C=C(C)\C=C\C=C(/C)C(=O)O[C@@H]1O[C@H](CO[C@@H]2O[C@H](CO)[C@@H](O)[C@H](O)[C@H]2O)[C@@H](O)[C@H](O)[C@H]1O[C@@H]1O[C@H](CO)[C@@H](O)[C@H](O)[C@H]1O; InChIKey KDMXTQFDDQQZKA-MMWWSJEESA-N; synonyms crocetin neapolitanose gentiobiosyl ester; MetaCyc CPD-8688
crocetin neapolitanose glucosyl ester (cpd25381): formula C44H64O24, charge 0, mass 976.0; SMILES CC(/C=C/C=C(\C)C(=O)O[C@@H]1O[C@H](CO)[C@@H](O)[C@H](O)[C@H]1O)=C\C=C\C=C(C)\C=C\C=C(/C)C(=O)O[C@@H]1O[C@H](CO[C@@H]2O[C@H](CO)[C@@H](O)[C@H](O)[C@H]2O)[C@@H](O)[C@H](O)[C@H]1O[C@@H]1O[C@H](CO)[C@@H](O)[C@H](O)[C@H]1O; InChIKey OVQBONBGPBDMOG-RWMMUAAJSA-N; MetaCyc CPD-8689
(9Z,11E,1'E)-12-(1'-hexenyloxy)-9,11-dodecadienoic acid (cpd25383): formula C18H29O3, charge -1, mass 294.0; SMILES CCCC/C=C/O/C=C/C=C\CCCCCCCC(=O)[O-]; InChIKey NQNHRHWFZHFAAH-XSWVPMOFSA-M; synonyms (9Z,11E,1'E)-12-(1'-Ehexenyloxy)-9,11-dodecadienoate; (9Z,11E,1'E)-12-(1'E-hexenyloxy)-9,11-dodecadienoic acid; etheroleate; etheroleic acid; MetaCyc CPD-8690; reaction: 13(S)-HPODE => H2O + (9Z,11E,1'E)-12-(1'-hexenyloxy)-9,11-dodecadienoic acid (rxn24964)
8alpha-(N(3)-histidyl)riboflavin (cpd25386): formula C23H28N7O8, charge 1, mass 529.0; SMILES Cc1cc2nc3c(=O)[nH]c(=O)nc-3n(C[C@H](O)[C@H](O)[C@H](O)CO)c2cc1C[n+]1c[nH]c(C[C@H]([NH3+])C(=O)[O-])c1; InChIKey BVCJIPIDFYFHIC-KUZCPNRJSA-O; MetaCyc CPD-8703; reaction: L-Histidine + Riboflavin + Acceptor <=> 8alpha-(N(3)-histidyl)riboflavin + Donor-H2 (rxn41713)
sibirene (cpd25401): formula C15H24, charge 0, mass 204.0; SMILES C=C1CCCC2(C)CCC(C(C)C)=CC12; InChIKey ALUIZDJKPCNAGJ-UHFFFAOYSA-N; synonyms (5xi,10xi)-eudesma-4(14),6-diene; 4a-methyl-7-(propan-2-yl)-1-methylidene-1,2,3,4,4a,5,6,8a-octahydronaphthalene; 7-isopropyl-4a-methyl-1-methylene-1,2,3,4,4a,5,6,8a-octahydronaphthalene; MetaCyc CPD-8731; ChEBI 49231; reaction: Farnesyldiphosphate => PPi + sibirene (rxn24995)
alpha-himachalene (cpd25402): formula C15H24, charge 0, mass 204.0; SMILES C=C1CCCC(C)(C)C2C=C(C)CCC12; InChIKey ZJSIKVDEOWWVEH-UHFFFAOYSA-N; synonyms 3,5,5-trimethyl-9-methylene-2,4a,5,6,7,8,9,9a-octahydro-1H-benzo[7]annulene; 3,5,5-trimethyl-9-methylidene-2,4a,5,6,7,8,9,9a-octahydro-1H-benzo[7]annulene; MetaCyc CPD-8732; ChEBI 49214; reaction: Farnesyldiphosphate => PPi + alpha-himachalene (rxn24996)
beta-himachalene (cpd25403): formula C15H24, charge 0, mass 204.0; SMILES CC1=CC2C(=C(C)CCCC2(C)C)CC1; InChIKey LCOSCMLXPAQCLQ-UHFFFAOYSA-N; synonyms (6xi)-himachal-1(11),4-diene; 3,5,5,9-tetramethyl-2,4a,5,6,7,8-hexahydro-1H-benzo[7]annulene; MetaCyc CPD-8733; ChEBI 49210; reaction: Farnesyldiphosphate => PPi + beta-himachalene (rxn24997)
gamma-himachalene (cpd25404): formula C15H24, charge 0, mass 204.0; SMILES CC1=CC2C(CC1)C(C)=CCCC2(C)C; InChIKey PUWNTRHCKNHSAT-UHFFFAOYSA-N; synonyms 3,5,5,9-tetramethyl-2,4a,5,6,7,9a-hexahydro-1H-benzo[7]annulene; MetaCyc CPD-8734; ChEBI 49224; reaction: Farnesyldiphosphate => PPi + gamma-himachalene (rxn24998)
beta-copaene (cpd25405): formula C15H24, charge 0, mass 204.0; SMILES C=C1CC[C@H]2[C@H]3C1[C@@]2(C)CC[C@H]3C(C)C; InChIKey UPVZPMJSRSWJHQ-XIQJJJERSA-N; synonyms (1S,6S,7S,8S)-1-methyl-3-methylene-8-(propan-2-yl)-tricyclo[4.4.0.0(2,7)]decane; (1S,6S,7S,8S)-8-isopropyl-1-methyl-3-methylenetricyclo[4.4.0.0(2,7)]decane; KEGG C20274; MetaCyc CPD-8740; ChEBI 64799; reaction: Farnesyldiphosphate <=> PPi + beta-copaene (rxn25000)
(Z,E)-germacrene B (cpd25406): formula C15H24, charge 0, mass 204.0; SMILES CC(C)=C1CC/C(C)=C/CC/C=C(/C)C1; InChIKey DXEXHMSJWQXEDR-GUZOQHLSSA-N; synonyms cis,trans-germacrene B; MetaCyc CPD-8747; reaction: Farnesyldiphosphate => PPi + (Z,E)-germacrene B (rxn25001)
seli-3,7(11)-diene (cpd25407): formula C15H24, charge 0, mass 204.0; SMILES CC1=CCCC2(C)CCC(=C(C)C)CC12; InChIKey WNRBYZQFEBIUGD-UHFFFAOYSA-N; MetaCyc CPD-8748; reaction: Farnesyldiphosphate => PPi + seli-3,7(11)-diene (rxn25002)
guaia-6,9-diene (cpd25408): formula C15H24, charge 0, mass 204.0; SMILES CC1=CCC(C(C)C)=CC2C(C)CCC12; InChIKey RCMUGHFHXFHKNW-UHFFFAOYSA-N; MetaCyc CPD-8750; reaction: Farnesyldiphosphate => PPi + guaia-6,9-diene (rxn25003)
longicyclene (cpd25409): formula C15H24, charge 0, mass 204.0; SMILES CC1(C)CCCC2(C)C3CC4C(C31)C42C; InChIKey WCEIQUQVIOGRBF-UHFFFAOYSA-N; MetaCyc CPD-8751; reaction: Farnesyldiphosphate <=> PPi + longicyclene (rxn25004)
beta-longipinene (cpd25410): formula C15H24, charge 0, mass 204.0; SMILES C=C1CCC2C3C1C2(C)CCCC3(C)C; InChIKey DQOVXHMHLOWECL-UHFFFAOYSA-N; MetaCyc CPD-8752; reaction: Farnesyldiphosphate <=> PPi + beta-longipinene (rxn25005)
longiborneol (cpd25411): formula C15H26O, charge 0, mass 222.0; SMILES CC1(C)CCCC2(C)C3CCC2(C)C(O)C31; InChIKey MNNFKQAYXGEKFA-UHFFFAOYSA-N; MetaCyc CPD-8761; reaction: H2O + Farnesyldiphosphate <=> PPi + longiborneol (rxn25008)
alpha-longipinene (cpd25412): formula C15H24, charge 0, mass 204.0; SMILES CC1=CCC2C3C1C2(C)CCCC3(C)C; InChIKey HICYDYJTCDBHMZ-UHFFFAOYSA-N; synonyms 2,6,6,9-tetramethyltricyclo[5.4.0.0(2,8)]undec-9-ene; 3,3,7,9-tetramethyltricyclo(5.4.0.0(2,8))undec-9-ene; MetaCyc CPD-8762; ChEBI 62753; reaction: Farnesyldiphosphate <=> PPi + alpha-longipinene (rxn25009)
cyclosativene (cpd25413): formula C15H24, charge 0, mass 204.0; SMILES CC(C)C1CCC2(C)C3CC4C(C13)C42C; InChIKey XBWACJDEQIZTPR-UHFFFAOYSA-N; MetaCyc CPD-8763; reaction: Farnesyldiphosphate <=> PPi + cyclosativene (rxn25010)
(-)-2-carene (cpd25414): formula C10H16, charge 0, mass 136.0; SMILES CC1=C[C@@H]2[C@H](CC1)C2(C)C; InChIKey IBVJWOMJGCHRRW-DTWKUNHWSA-N; synonyms (-)-delta2-carene; MetaCyc CPD-8771; reaction: Geranyldiphosphate => PPi + (-)-2-carene (rxn25011)
beta-cedrene (cpd25415): formula C15H24, charge 0, mass 204.0; SMILES C=C1CC[C@@]23C[C@@H]1C(C)(C)[C@@H]2CC[C@H]3C; InChIKey DYLPEFGBWGEFBB-OSFYFWSMSA-N; MetaCyc CPD-8777; reaction: Farnesyldiphosphate <=> PPi + beta-cedrene (rxn25014)
3-methoxybenzaldehyde (cpd25416): formula C8H8O2, charge 0, mass 136.0; SMILES COc1cccc(C=O)c1; InChIKey WMPDAIZRQDCGFH-UHFFFAOYSA-N; synonyms 3-Anisaldehyde; m-anisaldehyde; Metamethoxybenzaldehyde; m-methoxybenzaldehyde; meta-anisaldehyde; meta-methoxybenzaldehyde; MetaCyc CPD-8779; ChEBI 136805; reaction: ATP + NADPH + H+ + 3-methoxybenzoate <=> NADP + PPi + AMP + 3-methoxybenzaldehyde (rxn56620)
3-fluorobenzaldehyde (cpd25417): formula C7H5FO, charge 0, mass 124.0; SMILES O=Cc1cccc(F)c1; InChIKey PIKNVEVCWAAOMJ-UHFFFAOYSA-N; MetaCyc CPD-8780
(+)-gamma-amorphene (cpd25420): formula C15H24, charge 0, mass 204.0; SMILES C=C1CC[C@@H](C(C)C)[C@H]2C=C(C)CC[C@@H]12; InChIKey WRHGORWNJGOVQY-SOUVJXGZSA-N; MetaCyc CPD-8790; reaction: Farnesyldiphosphate => PPi + (+)-gamma-amorphene (rxn25018)
(+)-gamma-muurolene (cpd25421): formula C15H24, charge 0, mass 204.0; SMILES C=C1CC[C@@H](C(C)C)[C@@H]2C=C(C)CC[C@H]12; InChIKey WRHGORWNJGOVQY-ZNMIVQPWSA-N; synonyms (1S,4aS,8aR)-1-isopropyl-7-methyl-4-methylene-1,2,3,4,4a,5,6,8a-octahydronaphthalene; (1S,4aS,8aR)-7-methyl-4-methylene-1-(propan-2-yl)-1,2,3,4,4a,5,6,8a-octahydronaphthalene; gamma-Muurolene; gamma-muurolene; KEGG C20273; MetaCyc CPD-8791; ChEBI 64798; reaction: Farnesyldiphosphate => PPi + (+)-gamma-muurolene (rxn25019)
(+)-gamma-bulgarene (cpd25422): formula C15H24, charge 0, mass 204.0; SMILES C=C1CC[C@@H](C(C)C)[C@H]2C=C(C)CC[C@H]12; InChIKey WRHGORWNJGOVQY-RRFJBIMHSA-N; MetaCyc CPD-8792; reaction: Farnesyldiphosphate => PPi + (+)-gamma-bulgarene (rxn25020)
(+)-delta-amorphene (cpd25423): formula C15H24, charge 0, mass 204.0; SMILES CC1=C[C@H]2C(=C(C)CC[C@H]2C(C)C)CC1; InChIKey FUCYIEXQVQJBKY-DZGCQCFKSA-N; MetaCyc CPD-8793; reaction: Farnesyldiphosphate => PPi + (+)-delta-amorphene (rxn25021)
(+)-beta-amorphene (cpd25424): formula C15H24, charge 0, mass 204.0; SMILES CC1=CC[C@H]2C(C)=CC[C@@H](C(C)C)[C@H]2C1; InChIKey USDOQCCMRDNVAH-SOUVJXGZSA-N; MetaCyc CPD-8794; reaction: Farnesyldiphosphate => PPi + (+)-beta-amorphene (rxn25022)
(+)-beta-muurolene (cpd25425): formula C15H24, charge 0, mass 204.0; SMILES CC1=CC[C@@H]2C(C)=CC[C@@H](C(C)C)[C@@H]2C1; InChIKey USDOQCCMRDNVAH-ZNMIVQPWSA-N; MetaCyc CPD-8795; reaction: Farnesyldiphosphate => PPi + (+)-beta-muurolene (rxn25023)
(+)-beta-bulgarene (cpd25426): formula C15H24, charge 0, mass 204.0; SMILES CC1=CC[C@@H]2C(C)=CC[C@@H](C(C)C)[C@H]2C1; InChIKey USDOQCCMRDNVAH-RRFJBIMHSA-N; MetaCyc CPD-8796; reaction: Farnesyldiphosphate => PPi + (+)-beta-bulgarene (rxn25024)
(+)-alpha-amorphene (cpd25427): formula C15H24, charge 0, mass 204.0; SMILES CC1=C[C@H]2[C@@H](CC1)C(C)=CC[C@H]2C(C)C; InChIKey QMAYBMKBYCGXDH-SOUVJXGZSA-N; synonyms (-)-alpha-amorphene; (1S,4aR,8aS)-4,7-dimethyl-1-(propan-2-yl)-1,2,4a,5,6,8a-hexahydronaphthalene; MetaCyc CPD-8797; ChEBI 137533; reaction: Farnesyldiphosphate => PPi + (+)-alpha-amorphene (rxn25025)
(+)-alpha-muurolene (cpd25428): formula C15H24, charge 0, mass 204.0; SMILES CC1=C[C@@H]2[C@H](CC1)C(C)=CC[C@H]2C(C)C; InChIKey QMAYBMKBYCGXDH-ZNMIVQPWSA-N; synonyms (1S,4aS,8aR)-1-isopropyl-4,7-dimethyl-1,2,4a,5,6,8a-hexahydronaphthalene; (1S,4aS,8aR)-4,7-dimethyl-1-(propan-2-yl)-1,2,4a,5,6,8a-hexahydronaphthalene; Muurolene; alpha-Muurolene; alpha-muurolene; KEGG C20272; MetaCyc CPD-8798; ChEBI 64797; reaction: Farnesyldiphosphate => PPi + (+)-alpha-muurolene (rxn25026)
(+)-alpha-bulgarene (cpd25429): formula C15H24, charge 0, mass 204.0; SMILES CC1=C[C@H]2[C@H](CC1)C(C)=CC[C@H]2C(C)C; InChIKey QMAYBMKBYCGXDH-RRFJBIMHSA-N; MetaCyc CPD-8799; reaction: Farnesyldiphosphate => PPi + (+)-alpha-bulgarene (rxn25027)
(-)-beta-elemene (cpd25430): formula C15H26, charge 0, mass 206.0; SMILES C=C[C@]1(C)CCC(C(C)C)C[C@H]1C(=C)C; InChIKey VGLVBDNQOXVDTC-NOYMGPGASA-N; synonyms CPD-8800; MetaCyc CPD-8800
beta-ylangene (cpd25431): formula C15H24, charge 0, mass 204.0; SMILES C=C1CC[C@@H]2[C@@H]3C1[C@]2(C)CC[C@H]3C(C)C; InChIKey UPVZPMJSRSWJHQ-XUPBQHKHSA-N; MetaCyc CPD-8802; ChEBI 188453; reaction: Farnesyldiphosphate <=> PPi + beta-ylangene (rxn25029)